Foscarnet
KEGG drug group DG00651

Class
* Antiviral
* DG01937  Anti-cytomegalovirus agent

Members
* C06456  Phosphonoformate
* D00579  Foscarnet sodium (USP/INN)
* D02267  Foscarnet sodium hydrate (JAN)  <JP/US>

Comment
* ATC code: J05AD01
